(GlcNAc)2(Man)5(Asn)1 (cpd21509) in ModelSEED biochemistry

KEGG G00012

Formed in:
- 4 H2O + (GlcNAc)2(Man)9(Asn)1 <=> 4 D-Mannose + (GlcNAc)2(Man)5(Asn)1 (rxn31491)
Consumed in:
- UDP-N-acetylglucosamine + (GlcNAc)2(Man)5(Asn)1 <=> UDP + (GlcNAc)3(Man)5(Asn)1 (rxn31492)